Curated chemical-gene interactions, Comparative Toxicogenomics Database
Organism: Homo sapiens

The compound results in decreased activity of protein:
- CYP2B6, CYP2C19, CYP2C9, CYP2D6, CYP3A4 (PMID 10805063)
- CYP2J2 (PMID 30965050)

Interactions in context:
- the compound inhibits the reaction [ABCB1 protein results in increased transport of Digoxin] (PMID 11895100)

Compound: mepirodipine (MeSH C050699)
